STARD7, StAR-related lipid transfer (START) domain containing 7 (Homo sapiens)
============================================================

Lipid-related gene in the LIPID MAPS Proteome Database (LMP006780). Gene ID 56910. UniProt Q9NQZ5.

Synonyms: GTT1
Alternate names: stAR-related lipid transfer protein 7, mitochondrial; START domain containing 7; START domain-containing protein 7; gestational trophoblastic tumor protein 1
Map Location: 2q11.2
Summary: Although the function of this gene is not known, its existence is supported by mRNA and EST data. The predicted gene product contains a region similar to the STAR-related lipid transfer (START) domain, which is often present in proteins involved in the cell signaling mediated by lipid binding. Alternatively spliced transcript variants have been described, although some transcripts occur only in cancer cell lines. [provided by RefSeq, Jul 2008]
Similarity: Contains 1 START domain. {ECO
Subcellular Location: Mitochondrion .
GO function: lipid binding (IEA)
GO component: mitochondrion (IEA)
Domains: START-like domain; START_lipid-bd_dom